PF 00477736
Homo sapiens, Comparative Toxicogenomics Database, MeSH C532366

PF 00477736 results in decreased activity of protein:
- CHEK1 (PMID 21707865)

Interactions in context:
- PF 00477736 inhibits the reaction [Mustard Gas results in increased phosphorylation of CDK1 protein] (PMID 25448276)
- PF 00477736 inhibits the reaction [Mustard Gas results in increased phosphorylation of CHEK1 protein] (PMID 25448276)

Effects on cell and tissue processes:
- PF 00477736 promotes the reaction [Mustard Gas results in decreased cell population proliferation], in HEK293 Cells (PMID 25448276)
- PF 00477736 promotes the reaction [Mustard Gas results in decreased cell population proliferation], in HCT116 Cells (PMID 25448276)
- PF 00477736 promotes the reaction [Mustard Gas results in decreased cell population proliferation], in HeLa Cells (PMID 25448276)
- PF 00477736 promotes the reaction [Mustard Gas results in decreased cell population proliferation], in Lung, Cell Line, Tumor (PMID 25448276)
